# ZNF268 (zinc finger protein 268)

Organism: Homo sapiens
Source: CollecTRI
Content: signed transcription factor to target gene interactions collected from curated and text-mined resources

Targets with no sign in the literature, counted as activated by default (2):
- UPF1 (UPF1 RNA helicase and ATPase): ExTRI; PMID 18774934
- ZNF268 (zinc finger protein 268): ExTRI; PMID 18375384, 18774934
